FMP23 (SGD:S000000251)
GO-CAM causal activity model. Organism: Saccharomyces cerevisiae S288C.

Annotated activities:
- FMP23 has no recorded molecular function [no data found: GO_REF:0000015]
- FMP23 has no recorded biological process [no data found: GO_REF:0000015]
Other statements:
- FMP23 (located in mitochondrion) [high throughput direct assay: PMID 14576278]